Organism: Homo sapiens
Modification: phosphorylation

Substrates and sites (the sources may list a subunit or partner of the modifying enzyme):
- FLNA: Ser2152 [REACH, SIGNOR, Sparser; PMID 30568657, 33330471, 34207234]
- NUAK1: Thr211 [PhosphoSite, phosphoELM]
- RAB3IP: Ser288 [HPRD, PhosphoSite]
- [this protein]: Ser282 [HPRD, KEA, PhosphoSite, SIGNOR, phosphoELM; PMID 15037617, 16314523]
- ULK1: Ser495 [SIGNOR; PMID 35670107]
- YAP1: Ser127 [PhosphoSite]

Enzyme: STK38L
Protein name: Serine/threonine-protein kinase 38-like